MNXR119913: reaction in the MetaNetX namespace

Reaction: 6alpha-hydroxyteasterone (MNXM147864) + a reduced flavin (MNXM728238) + O2 (MNXM735438) = an oxidized flavin (MNXM729100) + teasterone (MNXM740746) + 2 H2O (WATER)
Not balanced or not checked.
Compounds:
- 6alpha-hydroxyteasterone (MNXM147864; chebi:188499), C28H50O4, charge 0, SMILES CC(C)[C@H](C)[C@@H](O)[C@H](O)[C@@H](C)[C@H]1CC[C@H]2[C@@H]3C[C@H](O)[C@H]4C[C@@H](O)CC[C@]4(C)[C@H]3CC[C@]12C
- a reduced flavin (MNXM728238; chebi:62787), C12H11N4O2*, charge 0, SMILES [*]N1C2=CC(C)=C(C)C=C2NC2=C1NC(=O)NC2=O
- O2 (MNXM735438; chebi:15379), O2, charge 0, SMILES O=O
- an oxidized flavin (MNXM729100; chebi:60531), C12H8N4O2*, charge -1, SMILES [*]N1C2=CC(C)=C(C)C=C2N=C2C(=O)[N-]C(=O)N=C21
- teasterone (MNXM740746; chebi:26863), C28H48O4, charge 0, SMILES CC(C)[C@H](C)[C@@H](O)[C@H](O)[C@@H](C)[C@H]1CC[C@H]2[C@@H]3CC(=O)[C@H]4C[C@@H](O)CC[C@]4(C)[C@H]3CC[C@]12C
- H2O (WATER; mnx:WATER), H2O, charge 0, SMILES [H]O[H]

The same reaction in each source database:
- MetaCyc RXN-16172: 6-hydroxyteasterone + a reduced [NADPH-hemoprotein reductase] + dioxygen => teasterone + an oxidized [NADPH-hemoprotein reductase] + 2 H2O
